PTOV1 (Homo sapiens): relations recorded in PhosphoSitePlus

PTOV1 has its phosphorylation controlled by SGK2 [PMID 20363803, 20686112, 20736484, 20815410, 21712546, 21857030 and 15 more].